Glycolysis in Helicobacter pylori (strain HPAG1)

Class: Carbohydrate degradation

Sub-pathway: D-glyceraldehyde 3-phosphate and glycerone phosphate from D-glucose
Step 2 of 4: Glucose-6-phosphate isomerase, gene pgi (HPAG1_1105), UniProt Q1CSA0, EC 5.3.1.9
  alpha-D-glucose 6-phosphate = beta-D-fructose 6-phosphate [RHEA:11816]
  Location: Cytoplasm
  Function: Catalyzes the reversible isomerization of glucose-6-phosphate to fructose-6-phosphate.
  Evidence for the pathway: by sequence model

Sub-pathway: D-glyceraldehyde 3-phosphate from glycerone phosphate
Step 1 of 1: Triosephosphate isomerase, gene tpiA (HPAG1_0188), UniProt Q1CUW7, EC 5.3.1.1
  D-glyceraldehyde 3-phosphate = dihydroxyacetone phosphate [RHEA:18585]
  Location: Cytoplasm
  Evidence for the pathway: by sequence model

Sub-pathway: pyruvate from D-glyceraldehyde 3-phosphate
Step 3 of 5: 2,3-bisphosphoglycerate-independent phosphoglycerate mutase, gene gpmI (HPAG1_0955), UniProt Q1CSQ0, EC 5.4.2.12
  (2R)-2-phosphoglycerate = (2R)-3-phosphoglycerate [RHEA:15901]
  Cofactors: Mn(2+)
  Function: Catalyzes the interconversion of 2-phosphoglycerate and 3-phosphoglycerate.
  Evidence for the pathway: by sequence model
Step 4 of 5: Enolase, gene eno (HPAG1_0152), UniProt Q1CV03, EC 4.2.1.11
  (2R)-2-phosphoglycerate = phosphoenolpyruvate + H2O [RHEA:10164]
  Cofactors: Mg(2+)
  Location: Cytoplasm. Secreted. Cell surface
  Function: Catalyzes the reversible conversion of 2-phosphoglycerate (2-PG) into phosphoenolpyruvate (PEP). It is essential for the degradation of carbohydrates via glycolysis.
  Evidence for the pathway: by sequence model
